Automatic matches of the figure's words to Homo sapiens gene names (unchecked): EGFR, SRC, RAC1

Caption: Model of the host cell EGF signaling pathway and proteins downstream of the EGF receptor that are activated in response to C. jejuni invasion. Indicated in blue are components of the focal complex, (FC) and indicated in orange are other components that likely participate in C. jejuni internalization. C. jejuni binding to Fn results in integrin occupancy and clustering, which in turn, leads to integrin activation. The activation of EGFR and FAK then occurs through from the association with the tails of clustered β1 integrins. Activated FAK autophosphorylates Tyr397, resulting in association of c-Src. c-Src phosphorylates additional residues within FAK as well as other members of the FC, including paxillin and p130Cas. This activation results in the recruitment of CrkII and Dock180, the latter of which associates with ELMO to expose its catalytic domain. The Dock180/ELMO complex activates the Rho family monomeric G protein Rac1, leading to a local restructuring of the actin cytoskeleton.
Paper: The cooperative action of bacterial fibronectin-binding proteins and secreted proteins promote maximal Campylobacter jejuni invasion of host cells by stimulating membrane ruffling. Tyson P. Eucker, et al. Cell Microbiol. ;14(2):226-238. PMC3262099, Fig. 8
Pathway figure: The host cell EGF signaling pathway and proteins downstream of the EGF receptor that are activated in response to C
